TGIF1: innate immunity interactions
Curated in InnateDB. Organism: Homo sapiens.

TGIF1 interacts with SOX3 (physical association; SOX3 dna). electrophoretic mobility supershift assay, testicular cancer cell line, PMID 22293114